CBSS-83332.1.peg.3803

Functional roles, each with the reactions it catalyses.

Long-chain-fatty-acid--CoA ligase (EC 6.2.1.3)
  ATP + CoA + Palmitate <=> PPi + AMP + Palmitoyl-CoA (rxn00947)
  ATP + CoA + Acetoacetate <=> PPi + AMP + Acetoacetyl-CoA (rxn00988)
  ATP + CoA + H+ + fa1 <=> PPi + AMP + fa1coa (rxn05247)
  ATP + CoA + H+ + fa4 <=> PPi + AMP + fa4coa (rxn05248)
  ATP + CoA + H+ + fa3 <=> PPi + AMP + fa3coa (rxn05249)
  ATP + CoA + H+ + fa6 <=> PPi + AMP + fa6coa (rxn05250)
  ATP + CoA + H+ + fa12 <=> PPi + AMP + fa12coa (rxn05251)
  ATP + CoA + H+ + fa11 <=> PPi + AMP + fa11coa (rxn05252)
  ATP + CoA + Myristic acid <=> PPi + AMP + Myristoyl-CoA (rxn05736)
  ATP + CoA + H+ + octadecenoate <=> PPi + AMP + Octadecenoyl-CoA (rxn09448)
  ATP + CoA + ocdca <=> PPi + AMP + strcoa (rxn09449)
  ATP + CoA + H+ + hexadecenoate <=> PPi + AMP + Hexadecenoyl-CoA (rxn09450)

Class: Clustering-based subsystems